3-hydroxy-D-aspartate aldolase
Rhea reaction RHEA:27934

Enzyme classification: EC 4.1.3.41, 3-hydroxy-D-aspartate aldolase
Equation: (3S)-3-hydroxy-D-aspartate = glyoxylate + glycine
Left side:
- (3S)-3-hydroxy-D-aspartate [(3S)-3-hydroxy-D-aspartate(1−)]: CHEBI:60894; formula C4H6NO5, charge -1; SMILES [NH3+][C@@H](C(=O)[O-])[C@H](O)C(=O)[O-]
Right side:
- glyoxylate: CHEBI:36655; formula C2HO3, charge -1; SMILES O=CC(=O)[O-]
- glycine [glycine zwitterion]: CHEBI:57305; formula C2H5NO2, charge 0; SMILES [NH3+]CC(=O)[O-]
Reaction SMILES (left to right): [NH3+][C@@H](C(=O)[O-])[C@H](O)C(=O)[O-]>>[H]C(=O)C(=O)[O-].[NH3+]CC(=O)[O-]
Status: approved, chemically balanced.
Cross-references: MetaCyc 3-HYDROXYASPARTATE-ALDOLASE-RXN; KEGG R09717

Enzymes curated in Swiss-Prot (2 proteins, 2 organisms):
- Paracoccus denitrificans: dhaa, 3-hydroxy-D-aspartate aldolase (Q8GRC8; physiological direction right-to-left; experimental; PMID:12835921)
- Paracoccus denitrificans (strain Pd 1222): bhcC, 3-hydroxy-D-aspartate aldolase (A1B8Z1; physiological direction right-to-left; experimental; PMID:31723261)

Literature: PMID:31723261, PMID:12835921
